Caption: Biosynthetic pathway of alkaloids
Paper: Advanced applications of synthetic biology technology in biosynthesis of bioactive compounds from medicinal plants. Yingjun Liu, et al. Chin Herb Med. 2026 Jan;18(1). PMC12828132, F6
Pathway figure: Advanced applications of synthetic biology technology in biosynthesis of bioactive compounds from medicinal plants
